Pathway figure: Cross-talk between metabolic, inflammatory and muscle growth pathways in dystrophic muscle
Paper: Mutation-independent Proteomic Signatures of Pathological Progression in Murine Models of Duchenne Muscular Dystrophy. Tirsa L. E. van Westering, et al. Mol Cell Proteomics. 2020 Dec;19(12):2047-2067. PMC7710136, Fig. 9
Candidate Homo sapiens genes, from OCR of the figure and alias matching: IFNG, TNF, HDAC4, ILK, MEF2C, SIRT1, RICTOR, PPARA, CDC42, TFAM, ESRRA, CYCS

Caption: Cross-talk between metabolic, inflammatory and muscle growth pathways in dystrophic muscle. Upstream regulator and canonical pathway analyses were integrated to generate an explanatory schema of processes occurring in dystrophic muscle. Drugs with the potential to treat DMD are shown in purple. Activation of NF-κB was not predicted based on our data but has been well-described in dystrophic muscle. ILK Signaling was enriched in dystrophic muscle, although the analysis did not determine an activation state.
